Cholesterol pathways in host and parasite

Organism: Plasmodium falciparum 3D7
Source: Malaria Parasite Metabolic Pathways (MPMP)

Proteins in the map:
- ABCG2: PF3D7_1426500 (ABC transporter G family member 2)
- Fam A: PF3D7_1463500 (fam-a protein)
- NCR1: PF3D7_0107500 (Niemann-Pick type c1-related protein)
- PFA66: PF3D7_0113700 (heat shock protein 40, type II)

Category: Biochemistry > Lipid metabolism
